Viridiplantae: enzymatic reactions outside pathways, EC 2.6

Source: PlantCyc

Reactions:
- L-tryptophan + 3-phenyl-2-oxopropanoate <=> (indol-3-yl)pyruvate + L-phenylalanine (EC 2.6.1.28; 2.6.1.28-RXN)
   enzyme: Aromatic aminotransferase ISS1, encoded by AT1G80360
- L-methionine + 3-phenyl-2-oxopropanoate <=> 4-(methylsulfanyl)-2-oxobutanoate + L-phenylalanine (EC 2.6.1.28; RXN-7708)
   enzyme: methionine-oxo-acid transaminase [Arabidopsis thaliana], encoded by AT3G19710; evidence: PMID 17056707. Note: In vitro assay of the recombinant protein indicated the highest enzyme activities are towards methione and 2-oxo-4-methylthiobutyrate. The enzyem also has considerable activities towards homomethione and 2-oxo-5-methylthiopentanoate. Enzyme assay and mutant phenotype results strongly implicate the enzyme is involved in the transamination reactions of methionine chain elongation, which ultimately leads to glucosinolate biosynthesis. The knock-out mutant plants contained about 50% of methionine-derived glucosinolates. It indicates there must be a second transaminase in the chain elongation pathway in Arabidopsis.
   enzyme: Aromatic aminotransferase ISS1, encoded by AT1G80360
- an aromatic amino acid + 2-oxoglutarate <=> an aromatic 2-oxo-acid + L-glutamate (EC 2.6.1.57; 2.6.1.57-RXN)
   enzyme: aromatic-amino-acid transaminase [Arabidopsis thaliana], encoded by ACS12 (AT5G51690); evidence: PMID 12968022. Note: When recombinantly expressed in E. coli, this enzyme was shown not to have ACS activity.
- glyoxylate + L-alanine <=> glycine + pyruvate (EC 2.6.1.44; ALANINE--GLYOXYLATE-AMINOTRANSFERASE-RXN)
   enzyme: alanine:glyoxylate aminotransferase [Arabidopsis thaliana], encoded by AOAT1 (AT1G23310); located in peroxisome; evidence: PMID 12631323, 12529529. Note: AOAT1 (GGAT1) is peroxisomal located. Knock-out plants have reduced activity of AOAT, GPAT (glutamate:pyruvate aminotransferase), AGAT (alanine:glyoxylate aminotransferase) and GGAT (glutamate:glyoxylate aminotransferase). The GGAT and AGAT activities were reduced most drastically. These indicate AOAT1 is primarily involved in photorespiration. Similary, AOAT2 (GGAT2), which is predicted to be located in the peroxisome, is likely involved in photorespiration. In vitro assay of the recombinant proteins indicated that GGAT1 and GGAT2 have four aminotransferase activities, namely GGAT, AGAT, GPAT and AOAT. The two recombinant proteins exhibited very similar Km values towards amino acid substrates glutamate and alanine, as well as the oxoacid substrates glyoxylate, pyruvate and 2-oxoglutarate.
   enzyme: alanine-glyoxylate transaminase [Arabidopsis thaliana], encoded by AOAT1 (AT1G23310); located in peroxisome; evidence: PMID 12631323, 12529529. Note: AOAT1 (GGAT1) is peroxisomal located. Knock-out plants have reduced activity of AOAT, GPAT (glutamate:pyruvate aminotransferase), AGAT (alanine:glyoxylate aminotransferase) and GGAT (glutamate:glyoxylate aminotransferase). The GGAT and AGAT activities were reduced most drastically. These indicate AOAT1 is primarily involved in photorespiration. Similary, AOAT2 (GGAT2), which is predicted to be located in the peroxisome, is likely involved in photorespiration. In vitro assay of the recombinant proteins indicated that GGAT1 and GGAT2 have four aminotransferase activities, namely GGAT, AGAT, GPAT and AOAT. The two recombinant proteins exhibited very similar Km values towards amino acid substrates glutamate and alanine, as well as the oxoacid substrates glyoxylate, pyruvate and 2-oxoglutarate.
   enzyme: alanine transaminase [Arabidopsis thaliana], encoded by AOAT4 (AT1G17290); located in cytosol; evidence: PMID 17319845. Note: Expression of AlaAT1 and AlaAT2 (AOAT4 and AOAT3, respectively) are induced under hypoxic conditions, oxygen stress. Comparison of the AlaAT1 knock-out mutants with wild type plants for alanine concentration changes over hypoxic stress and the subsequent recovery indicated that AlaAT1 is primarily involved in alanine breakdown during recovery from low oxygen stress. Alanine biosynthesis under hypoxia does not require AlaAT1 activity.
   enzyme: 4-aminobutyrate transaminase//adenosylmethionine-8-amino-7-oxononanoate transaminase [Arabidopsis thaliana], encoded by POP2 (AT3G22200)
   enzyme: alanine--glyoxylate transaminase, encoded by AT2G38400
   enzyme: β-alanine aminotransferase, encoded by AT3G08860; evidence: PMID 19413687. Note: The activity of this enzyme has not been demonstrated in vivo or in vitro but based on the protein sequence and the co-expression of transcripts of AT3G08860 with transcripts for other genes encoding other enzymes known to be involved in uracil degradation I (reductive), this protein is hypothesized to act as a β-alanine aminotransferase.
   enzyme: alanine:glyoxylate transaminase [Arabidopsis thaliana], encoded by AGT1 (AT2G13360); located in peroxisome. Note: In Arabidopsis, the donor for aminotransfer can either be a serine or a glutamate. Serine:glyoxylate aminotransferase encoded by AGT1 is a homodimer. The purified recombinant protein has the highest activity with the serine:glyoxylate transamination. It also catalyzed alanine:glyoxylate transamination and serine:pyruvate transamination with much lower specific activity.
   enzyme: alanine:glyoxylate aminotransferase [Arabidopsis thaliana], encoded by AOAT2 (AT1G70580); located in peroxisome; evidence: PMID 12529529. Note: In vitro assay of the recombinant proteins indicated that GGAT1 and GGAT2 have four aminotransferase activities, namely GGAT, AGAT, GPAT and AOAT. The two recombinant proteins exhibited very similar Km values towards amino acid substrates glutamate and alanine, as well as the oxoacid substrates glyoxylate, pyruvate and 2-oxoglutarate. AOAT2 (GGAT2), which is predicted to be located in the peroxisome, is likely involved in photorespiration.
   enzyme: alanine-glyoxylate transaminase [Arabidopsis thaliana], encoded by AOAT2 (AT1G70580); located in peroxisome; evidence: PMID 12529529. Note: In vitro assay of the recombinant proteins indicated that GGAT1 and GGAT2 have four aminotransferase activities, namely GGAT, AGAT, GPAT and AOAT. The two recombinant proteins exhibited very similar Km values towards amino acid substrates glutamate and alanine, as well as the oxoacid substrates glyoxylate, pyruvate and 2-oxoglutarate. AOAT2 (GGAT2), which is predicted to be located in the peroxisome, is likely involved in photorespiration.
- L-tryptophan + 4-(methylsulfanyl)-2-oxobutanoate <=> (indol-3-yl)pyruvate + L-methionine (EC 2.6.1.27; RXN-14685)
   enzyme: Aromatic aminotransferase ISS1, encoded by AT1G80360
- L-tyrosine + pyruvate <=> 3-(4-hydroxyphenyl)pyruvate + L-alanine (EC 2.6.1.58; RXN3O-4157)
   enzyme: L-tyrosine:pyruvate aminotransferase [Arabidopsis thaliana], encoded by TAA1 (AT1G70560); evidence: PMID 18394996, 18394997. Note: The TAA1 protein is involved in the formation of indole-3-pyruvate, a precursor to indole-3-acetate (IAA), a biologically important auxin that acts as a phytohormone in many plant species [PMID 18394996, 18394997, 15749753]. In vitro assays reveal that this pyridoxal 5'-phosphate (PLP)-dependent aminotransferase can act on a number of different L-amino acids, including L-phenylalaine, L-tyrosine, L-leucine, L-alanine, L-methionine, and L-glutamine using either pyruvate or 2-oxoglutarate as a cosubstrate. However, enzymatic assays, in silico docking experiments, and mutant phenotypic analyses all suggest that L-tryptophan is the in vivo substrate for this enzyme [PMID 18394996, 18394997]. TAA1 has a Km of 0.29 mM and a Vmax of 12.9 μM/min when tested with L-tryptophan and pyruvate. It is unclear whether pyruvate or 2-oxoglutarate is the more biologically relevant cosubstrate for this enzyme. The gene encoding this protein was identified in screens for shade avoidance mutants and mutants with a weak ethylene insensitivity suggesting that the auxin synthesized through a TAA1-mediated pathway is particularly important for the responses to specific environmental and hormonal stimuli. In addition, normal developmental processes, such as embryogenesis, that require proper auxin levels, are disrupted when TAA1 and one or more of its closely related family members (i.e. TAR1 and TAR2) are knocked-out in Arabidopsis plants. This enzyme activity appears to be widely distributed in the plant kingdom, based on the ability of enzymatic extracts from 30 different species distributed among 16 families, to catalyze the formation of IPA in a transaminase reaction. Three species of algae also have this activity.
- L-arginine + pyruvate <=> 5-guanidino-2-oxopentanoate + L-alanine (EC 2.6.1.84; RXN-8956)
   enzyme: Aminotransferase ALD1, chloroplastic, encoded by ALD1 (AT2G13810.1)
- L-glutamine + pyruvate <=> 2-oxoglutaramate + L-alanine (EC 2.6.1.15; GLUTAMINE--PYRUVATE-AMINOTRANSFERASE-RXN)
   enzyme: Aminotransferase ALD1, chloroplastic, encoded by ALD1 (AT2G13810.1)
- L-glutamine + 3-phenyl-2-oxopropanoate <=> 2-oxoglutaramate + L-phenylalanine (EC 2.6.1.64; 2.6.1.64-RXN)
   enzyme: Aromatic aminotransferase ISS1, encoded by AT1G80360
